Ubiquinol oxidase subunit 2 (cyoA, PA1317); also called Cytochrome o subunit 2, Cytochrome o ubiquinol oxidase subunit 2, Ubiquinol oxidase chain B, Oxidase BO(3) subunit 2, Ubiquinol oxidase polypeptide II

Organism: Pseudomonas aeruginosa PAO1
Location: Cell inner membrane; Multi-pass membrane protein
General function: Involved in cytochrome bo3 ubiquinol oxidase activity
Specific function: Cytochrome o terminal oxidase complex is the component of the aerobic respiratory chain of E.coli that predominates when cells are grown at high aeration

Pathways:
Oxidative phosphorylation (PW000919)

Reactions:
Hydrogen ion + Oxygen + Ubiquinols => Water + Ubiquinones + Hydrogen ion

Metabolites:
Hydrogen ion; Oxygen; Ubiquinol-1; Ubiquinol-7; Ubiquinol-8; Ubiquinol-9; Ubiquinone-1; Ubiquinone-8; Water

Gene Ontology:
Component: cell part; integral to membrane; intrinsic to membrane; membrane; membrane part
Function: binding; catalytic activity; cation binding; copper ion binding; cytochrome bo3 ubiquinol oxidase activity; cytochrome o ubiquinol oxidase activity; cytochrome-c oxidase activity; electron carrier activity; heme binding; heme-copper terminal oxidase activity; ion binding; iron ion binding; metal ion binding; oxidoreductase activity; oxidoreductase activity, acting on diphenols and related substances as donors; oxidoreductase activity, acting on diphenols and related substances as donors, oxygen as acceptor; transition metal ion binding
Process: cellular metabolic process; electron transport chain; generation of precursor metabolites and energy; metabolic process; oxidation reduction; respiratory electron transport chain